# Z-Phe-Phe-CHN2
KEGG compound C02202

Properties:
* Formula: C25H28N4O
* Exact mass: 400.2263
* Mol weight: 400.516

Cross-references:
* PubChem: 5270
* ChEBI: 10098
* NIKKAJI: J2.735.642G
